Metabolic reprogramming of amino acids and lipids orchestrates an immunosuppressive landscape in the melanoma TME
Metabolic reprogramming as a driver of immune escape in melanoma: implications for immunotherapy. Hong Liang, et al. Front Immunol. 2026 Apr 28;17(NA). PMC13161158, F2

Metabolic reprogramming of amino acids and lipids orchestrates an immunosuppressive landscape in the melanoma TME. Melanoma cells and various immune subsets undergo profound metabolic adaptations that collectively impair antitumor immunity. (A) Melanoma cell intrinsic amino acid and lipid metabolism. Oncogenic signaling drives the upregulation of IDO1/2 and TDO2, catalyzing the conversion of Tryptophan (Trp) to Kynurenine (Kyn). Elevated lipid synthesis and uptake via CD36 promote lipid droplet accumulation, providing substrates for membrane biogenesis and pro-tumorigenic signaling. (B) Metabolic constraint of CD8+ T cells. Depletion of essential amino acids (Trp, Arg) in the TME activates the GCN2 stress kinase pathway, leading to ribosomal stalling and cell cycle arrest. Simultaneously, CD36-mediated uptake of long-chain fatty acids induces lipid peroxidation and mitochondrial dysfunction, ultimately driving T cell exhaustion and ferroptosis. (C) Metabolic fitness of Regulatory T cells (Tregs). Kynurenine acts as a signaling ligand for the Aryl Hydrocarbon Receptor (AhR), which translocates to the nucleus to drive FOXP3 expression. Unlike effector T cells, Tregs utilize fatty acid oxidation (FAO) to maintain suppressive functions in nutrient-depleted environments. (D) Macrophage polarization and epigenetic rewiring. High lactate levels in the TME induce histone lactylation (e.g., H3K18la), promoting the transcription of M2-associated genes such as ARG1 and VEGF. Arginase 1 (ARG1) further depletes extracellular arginine, reinforcing a self-perpetuating cycle of immune exclusion and suppression

Candidate Homo sapiens genes, from OCR of the figure and alias matching: SLC1A5, AHR, IDO2, CD36, TAM, ARG1, FOXP3
